Ortholog: beta-1,4-N-acetylgalactosaminyltransferase 3
KEGG ortholog K09656
Symbol: B4GALNT3
EC: 2.4.1.244

## Reactions catalysed
- UDP-N-acetyl-D-galactosamine + G00388 <=> UDP + G05309 (R07610)
- UDP-N-acetyl-D-galactosamine + G05309 <=> UDP + G00704 (R07611)

## Pathways
- Various types of N-glycan biosynthesis (map00513)
- Metabolic pathways (map01100)

## Functional classification
- KEGG Orthology (KO) > Brite Hierarchies > Protein families: metabolism > Glycosyltransferases
- Enzymes > 2. Transferases > 2.4  Glycosyltransferases > 2.4.1  Hexosyltransferases > 2.4.1.244  N-acetyl-beta-glucosaminyl-glycoprotein 4-beta-N-acetylgalactosaminyltransferase
- Glycosyltransferases > Glycan extension > Wide specificity
- Glycosyltransferase reactions [br08203.html] > N-Acetylgalactosaminyltransferase reactions

## Genes in model organisms
- Homo sapiens (human): B4GALNT3
- Mus musculus (house mouse): B4galnt3
- Rattus norvegicus (rat): B4galnt3
- Danio rerio (zebrafish): b4galnt3b

## Cross-references
- CAZy: GT7

## References
- Sato T et al. Molecular cloning and characterization of a novel human beta 1,4-N-acetylgalactosaminyltransferase, beta 4GalNAc-T3, responsible for the synthesis of N,N'-diacetyllactosediamine, galNAc beta 1-4GlcNAc. J Biol Chem 278:47534-44 (2003) doi:10.1074/jbc.M308857200
